MNXR115737: biliverdin reductase

Reaction: (4Z,15Z)-bilirubin IXalpha (MNXM1371811) + NAD(P) (MNXM137) = NAD(P)H (MNXM162231) + biliverdin IXalpha (MNXM416)
Not balanced or not checked.
Compounds:
- (4Z,15Z)-bilirubin IXalpha (MNXM1371811; chebi:57977), C33H34N4O6, charge -2, SMILES C=CC1=C(C)/C(=C/C2=C(C)C(CCC(=O)[O-])=C(CC3=C(CCC(=O)[O-])C(C)=C(/C=C4\NC(=O)C(C)=C4C=C)N3)N2)NC1=O
- NAD(P) (MNXM137; metacycM:NAD-P-OR-NOP), C21H25N7O14P2*, charge -1, SMILES [*]O[C@@H]1[C@H](O)[C@@H](COP(=O)([O-])OP(=O)([O-])OC[C@H]2O[C@@H]([N+]3=CC=CC(C(N)=O)=C3)[C@H](O)[C@@H]2O)O[C@H]1N1C=NC2=C(N)N=CN=C21
- NAD(P)H (MNXM162231; metacycM:NADH-P-OR-NOP), C21H26N7O14P2*, charge -2, SMILES [*]O[C@@H]1[C@H](O)[C@@H](COP(=O)([O-])OP(=O)([O-])OC[C@H]2O[C@@H](N3C=CCC(C(N)=O)=C3)[C@H](O)[C@@H]2O)O[C@H]1N1C=NC2=C1N=CN=C2N
- biliverdin IXalpha (MNXM416; chebi:57991), C33H32N4O6, charge -2, SMILES C=CC1=C(C)/C(=C/C2=N/C(=C\C3=C(CCC(=O)[O-])C(C)=C(/C=C4\NC(=O)C(C)=C4C=C)N3)C(CCC(=O)[O-])=C2C)NC1=O
EC numbers: 1.3.1.24 (biliverdin reductase)

The same reaction in each source database:
- MetaCyc BILIVERDIN-REDUCTASE-RXN (biliverdin reductase): NAD(P)+ + (Z,Z)-bilirubin-IX alpha <= (Z,Z)-biliverdin-IX alpha + NAD(P)H + H+
- ModelSEED rxn19234 (bilirubin:NAD(P)+ oxidoreductase; BILIVERDIN-REDUCTASE-RXN.c; biliverdin reductase): Bilirubin + NAD-P-OR-NOP = H+ + Biliverdin + NADH-P-OR-NOP
